(Man)5 (Ino-P)1
KEGG glycan G11478

Properties
  Mass: 810.7 (Ino-P)
  Composition: (Man)5 (Ino-P)1

Cross-references
  GlyTouCan: G59193IV
  JCGGDB: JCGG-STR015582

References
  Loureiro y Penha CV et al. Characterization of novel structures of mannosylinositolphosphorylceramides from the yeast forms of Sporothrix schenckii. Eur J Biochem 268:4243-50 (2001) PMID:11488918
